Reaction: hydrogenphosphate (CHEBI:43474) + 5'-S-methyl-5'-thioadenosine (CHEBI:17509) => adenine (CHEBI:16708) + S-methyl-5-thio-alpha-D-ribose 1-phosphate(2-) (CHEBI:58533)

Mechanism proposal 1 (rating 3 of 3): The reaction proceeds via a two step mechanism with the formation of an oxocarbenium-like transition state followed by a nucleophilic attack by the phosphate ion at the anomeric carbon in an SN1-like mechanism.
Step 1. The glycosidic bond is cleaved to give an oxocarbenium ion that is stabilised by the phosphate in the active site. The adenine that is eliminated is protonated by Asp220. The product of this step is a tautomer of adenine, which will readily tautomerise.
Step 2. Phosphate attacks the oxocarbenium ion intermediate in a nucleophilic addition.
Step 3. Asp220 is re-protonated by water
Chemical components: bimolecular nucleophilic addition, intermediate terminated, inferred reaction step, overall product formed, native state of enzyme regenerated, unimolecular elimination by the conjugate base, overall reactant used, intermediate formation, proton transfer
References: (PMID:10404592); (PMID:24148083); (PMID:11489901)

Catalytic residues:
- Asp220 (Asp220 in PDB 1cg6 chain A, CATH 3.40.50.1580): hydrogen bond acceptor, hydrogen bond donor, proton acceptor, proton donor
- Asp222 (Asp222 in PDB 1cg6 chain A, CATH 3.40.50.1580): electrostatic stabiliser

The enzyme is S-methyl-5'-thioadenosine phosphorylase (EC 2.4.2.28), M-CSA entry 244. Reference protein: MTAP (Q13126) of Homo sapiens (Human).
S-methyl-5'-thioadenosine phosphorylase (MTAP) catalyses the reversible phosphorylation of S-methyl-5'-thioadenosine (MTA) to adenine and 5-methylthioribose-1-phosphate. It is involved in the breakdown of MTA, a major by-product of polyamine biosynthesis. It is responsible for the first step in the methionine salvage pathway after MTA has been generated from S-adenosylmethionine. It has broad substrate specificity with 6-aminopurine nucleosides as preferred substrates. Despite being also an MTA phosphorylase, the MTAP in thermophilic Sulfolobus solfataricus only has 14% sequence homology to human MTAP.
